MNXR153316: reaction in the MetaNetX namespace

Reaction: diphosphate + Decaprenylphosphoryl-beta-D-5-phosphoarabinofuranose = trans,octa-cis-decaprenyl phosphate + 5-phosphoarabinose pyrophosphate
Not balanced or not checked.
Compounds:
- diphosphate (MNXM11; chebi:33019), HO7P2, charge -3, SMILES [H]OP(=O)([O-])OP(=O)([O-])[O-]
- Decaprenylphosphoryl-beta-D-5-phosphoarabinofuranose (MNXM92248; biggM:decdpa_tb)
- trans,octa-cis-decaprenyl phosphate (MNXM1371455; chebi:65079), C50H81O4P, charge -2, SMILES CC(C)=CCC/C(C)=C/CC/C(C)=C\CC/C(C)=C\CC/C(C)=C\CC/C(C)=C\CC/C(C)=C\CC/C(C)=C\CC/C(C)=C\CC/C(C)=C\COP(=O)([O-])[O-]
- 5-phosphoarabinose pyrophosphate (MNXM92033; biggM:arpp)

The same reaction in each source database:
- BiGG DCPT2: Diphosphate + Decaprenylphosphoryl-beta-D-5-phosphoarabinofuranose = (E,E,E,E,E,E,E,Z,Z) decaprenyl phosphate + 5-phosphoarabinose pyrophosphate
